LAYN (Homo sapiens): relations recorded in Comparative Toxicogenomics Database
Gene-to-gene relations here were derived automatically, often by joining two papers through a shared chemical. They need not mean that one gene acts on the other.

LAYN has its expression controlled by NOG [PMID 27188386].
LAYN is affected by 2,3,7,8-tetrachlorodibenzodioxine [PMID 22574217]; CGP 52608 [PMID 28238834]; Delta(9)-tetrahydrocannabinol [PMID 29691375]; Silver [PMID 27131904, 28959546]; aldehyde [PMID 25014914]; all-trans-retinoic acid [PMID 23724009]; arsenite(3-) [PMID 23974009]; butanal [PMID 26079696]; calcitriol [PMID 16002434]; dorsomorphin [PMID 27188386]; entinostat [PMID 26272509, 27188386]; lead(0) [PMID 19921347]; mercury dibromide [PMID 26272509, 27188386]; methylmercury chloride [PMID 28001369]; p-chloromercuribenzoic acid [PMID 26272509, 27188386]; panobinostat [PMID 26272509, 27188386]; pentanal [PMID 26079696]; phenylmercury acetate [PMID 26272509, 27188386]; propanal [PMID 26079696]; silicon dioxide [PMID 25895662]; temozolomide [PMID 31758290]; trichostatin A [PMID 24935251, 26272509, 27188386]; valproic acid [PMID 23179753, 24383497, 24896083, 24935251, 25979313, 26272509 and 3 more]; vorinostat [PMID 27188386].
LAYN is in a complex with RORA.